iCBG21FR (BioModels MODEL2102050001): G cgb00130
Organism: Corynebacterium glutamicum ATCC 13032
10 reactions and 9 genes.

reaction | equation | compartment | EC | gene rule | PMID
Dehydroshikimate dehydratase | 3-Dehydroshikimate => 3,4-Dihydroxybenzoate + H2O | cytosol | 4.2.1.118 | lcl_NC_006958_1_prot_WP_011013639_1_410 | -
Isochorismate synthase | Chorismate <=> Isochorismate | cytosol | 5.4.4.2 | lcl_NC_006958_1_prot_WP_011014263_1_1254 | -
SHCHCS | Isochorismate + Succinic semialdehyde => Pyruvate + 2-Succinyl-6-hydroxy-2,4-cyclohexadiene-1-carboxylate | cytosol | - | lcl_NC_006958_1_prot_WP_011013670_1_455 | -
O-succinylbenzoate-CoA synthase | 2-Succinyl-6-hydroxy-2,4-cyclohexadiene-1-carboxylate => O-Succinylbenzoate + H2O | cytosol | 4.2.1.113 | lcl_NC_006958_1_prot_WP_011013669_1_454 | -
O-succinylbenzoate-CoA ligase | ATP + CoA + O-Succinylbenzoate => O-Succinylbenzoyl-CoA + AMP + Diphosphate | cytosol | 6.2.1.26 | lcl_NC_006958_1_prot_WP_011013532_1_281 or lcl_NC_006958_1_prot_WP_011013660_1_439 | -
Naphthoate synthase | O-Succinylbenzoyl-CoA => 1,4-Dihydroxy-2-naphthoate + CoA | cytosol | 4.1.3.36 | lcl_NC_006958_1_prot_WP_003860502_1_451 | -
1,4-dihydroxy-2-naphthoate octaprenyltransferase | All-trans-Octaprenyl diphosphate + 1,4-Dihydroxy-2-naphthoate => H+ + CO2 + Diphosphate + 2-Demethylmenaquinone 8 | cytosol | - | lcl_NC_006958_1_prot_WP_011013659_1_437 | -
S-adenosylmethione:2-demthylmenaquinone methyltransferase (menaquinone 8) | S-Adenosyl-L-methionine + H+ + 2-Demethylmenaquinone 8 => Menaquinol 8 + S-Adenosyl-L-homocysteine | cytosol | - | lcl_NC_006958_1_prot_WP_011013674_1_459 | -
2-succinyl-6-hydroxy-2,4-cyclohexadiene 1-carboxylate synthase | Succinate semialdehyde-thiamin diphosphate anion + Isochorismate => Pyruvate + Thiamine diphosphate + 2-Succinyl-6-hydroxy-2,4-cyclohexadiene-1-carboxylate | cytosol | - | lcl_NC_006958_1_prot_WP_011013670_1_455 | -
2-oxoglutarate decarboxylase | 2-Oxoglutarate + H+ + Thiamine diphosphate => Succinate semialdehyde-thiamin diphosphate anion + CO2 | cytosol | 4.1.1.71 | lcl_NC_006958_1_prot_WP_011013670_1_455 | -